prkcg (ZFIN:ZDB-GENE-090206-1)
Organism: Danio rerio
Type: Gene Ontology causal activity model

Annotated activities:
- prkcg acts causally upstream of or within receptor recycling [direct assay: PMID 19366675]
- prkcg acts causally upstream of or within synapse maturation [mutant phenotype: PMID 20525069]